Transport systems of one family in the Transporter Classification Database (Ribosomally synthesized protein/peptide toxins/agonists that target channels and carriers).

Protein: P0C2U6 - M-lycotoxin-Ls3a - Lycosa singoriensis (Wolf spider) (Aranea singoriensis)

Protein: CAG6442844.1

Substrates: ion
Protein: P0DRM6 - Antimicrobial precursor 2 - Lycosa shansia (Wolf spider) (Lycosa sinensis)

Substrates: ion
Protein: CAG6442904.1

The entry described above is Family 8.B.49 (TC 8.B.49).